A model describing the mechanisms by which strigolactone (SL) regulates the tomato defense response against infection by root-knot nematodes (RKNs) through crosstalk with the abscisic acid (ABA) pathway
Strigolactones positively regulate defense against root-knot nematodes in tomato. Xuechen Xu, et al. J Exp Bot. 2019 Feb 1;70(4):1325-1337. PMC6382333, F8

A model describing the mechanisms by which strigolactone (SL) regulates the tomato defense response against infection by root-knot nematodes (RKNs) through crosstalk with the abscisic acid (ABA) pathway. Arrows indicate stimulation, blocked lines indicate suppression.
